MNXR181760: aldehyde dehydrogenase [NAD(P)+]

Reaction: NADH + (2E,6E)-farnesoate = (+)-artemisinic aldehyde + NAD(+) + H2O
Not balanced or not checked.
Compounds:
- NADH (MNXM10; chebi:57945), C21H27N7O14P2, charge -2, SMILES NC(=O)C1=CN([C@@H]2O[C@H](COP(=O)([O-])OP(=O)([O-])OC[C@H]3O[C@@H](N4C=NC5=C4N=CN=C5N)[C@H](O)[C@@H]3O)[C@@H](O)[C@H]2O)C=CC1
- (2E,6E)-farnesoate (MNXM735429; chebi:83276), C15H23O2, charge -1, SMILES CC(C)=CCC/C(C)=C/CC/C(C)=C/C(=O)[O-]
- (+)-artemisinic aldehyde (MNXM8320; chebi:64688), C15H22O, charge 0, SMILES C=C(C=O)[C@@H]1CC[C@@H](C)[C@@H]2CCC(C)=C[C@@H]21
- NAD(+) (MNXM8; chebi:57540), C21H26N7O14P2, charge -1, SMILES NC(=O)C1=CC=C[N+]([C@@H]2O[C@H](COP(=O)([O-])OP(=O)([O-])OC[C@H]3O[C@@H](N4C=NC5=C4N=CN=C5N)[C@H](O)[C@@H]3O)[C@@H](O)[C@H]2O)=C1
- H2O (WATER; mnx:WATER), H2O, charge 0, SMILES [H]O[H]
EC numbers: 1.2.1.5 (aldehyde dehydrogenase [NAD(P)(+)])

The same reaction in each source database:
- ModelSEED rxn36443 (aldehyde dehydrogenase [NAD(P)+]; ALDEHYDE-DEHYDROGENASE-NADORNOP+-RXN.c.metaexp.CPD-12585_CPD-7557_NAD_NADH; ALDH; aldehyde:NAD(P)+ oxidoreductase): H2O + NAD + artemisinic aldehyde = NADH + Farnesoic acid
